Organism: Homo sapiens
Assembly: Heterodimer

Components:
1. BACH1 (Transcription regulator protein BACH1, UniProt O14867), 1 copy
2. MAF (Transcription factor Maf, UniProt O75444), 1 copy

Evidence: physical interaction evidence used in manual assertion (ECO:0000353); intact:EBI-10890569
References: PMID 20102225, PMID 33897412, PMID 33809182

Complex: bZIP transcription factor complex, BACH1-MAF
Complex Portal accession: CPX-2500

Transcription factor complex which binds to a specific DNA consensus sequence to regulate transcription. The DNA recognition sequence depends on the composition of the bZIP dimer with the complex either binding to the preferred region of one of the partners or to a novel bZIP cognate site. Acts as a transcriptional repressor binding to the MARE (Maf recognition element) site in gene promoters, thus repressing the expression of NFE2L2 (Q16236) target genes which play a key role in the response to oxidative stress. Represses the transcription of heme oxygenase 1 (P09601) under low heme conditions. When free heme levels rise, activated NFE2L2 partners with MAF proteins to enable transactivation of HMOX1. Heme binds to BACH1 and heme-bound BACH1 undergoes nuclear export and ubiquitin-dependent degradation.

Properties: Dimerization is mediated by the basic leucine-zipper (bZIP) 60-80 amino acid domain, consisting of a highly conserved DNA binding basic region and a more diversified leucine zipper dimerization region. The latter domain adopts an alpha helical structure where leucine, or leucine-like, side chains line up on the same side of the helix and interact with the alpha helix of the leucine zipper of the other family member to enable dimer formation. DNA binding specificity appears to be linked to low-affinity binding sites which guide transcription factors to their cognate target sites.

Gene Ontology: negative regulation of transcription by RNA polymerase II (GO:0000122); RNA polymerase II transcription regulatory region sequence-specific DNA binding (GO:0000977); DNA-binding transcription repressor activity, RNA polymerase II-specific (GO:0001227); nucleus (GO:0005634); RNA polymerase II transcription regulator complex (GO:0090575)